In silico structural and functional characterization of Antheraea mylitta cocoonase
In silico structural and functional characterization of Antheraea mylitta cocoonase. Sneha Sneha, et al. J Genet Eng Biotechnol. 2022 Dec;20:102. PMC9273796, F1

Metabolic pathway of trypsin (EC 3.4.21.4) (synonym of cocoonase) in protein digestion and absorption (KEGG database at http://www.genome.jp/kegg updated 28th Aug 2020)

Text mining of the figure suggests these Homo sapiens genes: CTRL, CFB, NACA, LAT2
